Organism: Mus musculus
Source: PhosphoSitePlus regulatory sites

Modified sites with a known effect (2):
- K1172 sumoylation: DSEARPMkDETFGEY | domain Bravo_FIGEY | process: cell motility, induced | note: cathepsin E-mediated genertion of a sumoylated 30 kDa L1 fragment that  induces Schwann cell migration and myelination | PMID 24118054
- Y1232 phosphorylation: DGSFIGQySGKKEKE | domain Bravo_FIGEY | function: molecular association, regulation | process: cell growth, inhibited | protein binding: ANK1 (disrupted) | PMID 22579729

Protein: L1cam (L1 cell adhesion molecule)
Protein type: Cell adhesion; Membrane protein, integral
UniProt: P11627
